PI3: pathway-derived functional interactions
Reactome functional interaction network. Organism: Homo sapiens.

- PI3 is acted on by [catalysis] CASP14.
- PI3 is functionally linked, without direction, to [same complex, shared input] CDSN, EVPL, IVL, LCE1A, LCE3D, LORICRIN, PPL, SPRR1A, SPRR1B, SPRR2A, SPRR2B, SPRR2D, SPRR2E, SPRR2F, SPRR2G, SPRR3, TGM1.